Compound: 3-Aminobutanoyl-CoA
KEGG compound C05117
Also called: 3-Aminobutyryl-CoA

Properties:
Formula: C25H43N8O17P3S
Exact mass: 852.1680
Mol weight: 852.64

Reactions:
3-Aminobutanoyl-CoA + 2-Oxoglutarate <=> Acetoacetyl-CoA + L-Glutamate (R11607, EC 2.6.1.111)

Classification:
Lipids > FA  Fatty acyls > FA07 Fatty esters > FA0705 Fatty acyl CoAs

Cross-references:
PubChem: 7541
LIPIDMAPS: LMFA07050204
NIKKAJI: J2.754.727C
